Organism: Rickettsia typhi (strain ATCC VR-144 / Wilmington)

Sub-pathway: L-isoleucine from 2-oxobutanoate
Step 4 of 4: Probable branched-chain-amino-acid aminotransferase, gene ilvE (RT0414), UniProt Q9AKE5, EC 2.6.1.42
  L-leucine + 2-oxoglutarate = 4-methyl-2-oxopentanoate + L-glutamate [RHEA:18321]
  L-isoleucine + 2-oxoglutarate = (S)-3-methyl-2-oxopentanoate + L-glutamate [RHEA:24801]
  L-valine + 2-oxoglutarate = 3-methyl-2-oxobutanoate + L-glutamate [RHEA:24813]
  Cofactors: pyridoxal 5'-phosphate

Pathway: L-isoleucine biosynthesis (amino-acid biosynthesis) in Rickettsia typhi (strain ATCC VR-144 / Wilmington).
